Heme uptake outer membrane receptor HasR precursor Haem uptake outer membrane receptor HasR precursor (hasR, PA3408)

Organism: Pseudomonas aeruginosa PAO1
Location: Outer Membrane
General function: transport, heme transport, cell surface receptor signaling pathway
Specific function: heme binding, receptor activity, transporter activity, heme transporter activity, signaling receptor activity

Gene Ontology
Component: outer membrane
Function: heme binding; receptor activity; transporter activity; heme transporter activity; signaling receptor activity
Process: transport; heme transport; cell surface receptor signaling pathway